Left side:
- all-trans-13,14-dihydroretinoate: CHEBI:194183; formula C20H29O2, charge -1; SMILES CC1=C(/C=C/C(C)=C/C=C/C(C)CC(=O)[O-])C(C)(C)CCC1
- reduced [NADPH--hemoprotein reductase]: GENERIC:11964; reactive part FMNH2 (CHEBI:57618)
- O2 [dioxygen]: CHEBI:15379; formula O2, charge 0; SMILES O=O
Right side:
- all-trans-4-hydroxy-13,14-dihydroretinoate [4-hydroxy-all-trans-13,14-dihydroretinoate]: CHEBI:194478; formula C20H29O3, charge -1; SMILES CC1=C(/C=C/C(C)=C/C=C/C(C)CC(=O)[O-])C(C)(C)CCC1O
- oxidized [NADPH--hemoprotein reductase]: GENERIC:11965; reactive part FMN (CHEBI:58210)
- H2O [water]: CHEBI:15377; formula H2O, charge 0; SMILES O
- H(+) [hydron]: CHEBI:15378; formula H, charge 1; SMILES [H+]
Reaction SMILES (left to right): CC1=C(/C=C/C(C)=C/C=C/C(C)CC(=O)[O-])C(C)(C)CCC1.CC1=C(C)C=C2C(=C1)NC1=C(NC(=O)NC1=O)N2C[C@H](O)[C@H](O)[C@H](O)COP(=O)([O-])[O-].O=O>>CC1=C(/C=C/C(C)=C/C=C/C(C)CC(=O)[O-])C(C)(C)CCC1O.CC1=C(C)C=C2C(=C1)/N=C1/C(=O)[N-]C(=O)N=C1N2C[C@H](O)[C@H](O)[C@H](O)COP(=O)([O-])[O-].[H]O[H].[H+]
Status: approved, chemically balanced.

Enzymes curated in Swiss-Prot (2 proteins, 2 organisms):
- Homo sapiens (Human): CYP26C1, Cytochrome P450 26C1 (Q6V0L0; physiological direction left-to-right; by similarity)
- Mus musculus (Mouse): Cyp26c1, Cytochrome P450 26C1 (B2RXA7; physiological direction left-to-right; curator inference; PMID:15911617)

Literature: PMID:15911617

These participants make up RHEA:75863: all-trans-13,14-dihydroretinoate + reduced [NADPH--hemoprotein reductase] + O2 = all-trans-4-hydroxy-13,14-dihydroretinoate + oxidized [NADPH--hemoprotein reductase] + H2O + H(+)
Gene Ontology function: GO:0016712 oxidoreductase activity, acting on paired donors, with incorporation or reduction of molecular oxygen, reduced flavin or flavoprotein as one donor, and incorporation of one atom of oxygen
Specific form of: an organic molecule + reduced [NADPH--hemoprotein reductase] + O2 = an alcohol + oxidized [NADPH--hemoprotein reductase] + H2O + H(+) (RHEA:17149)
